Curated chemical-gene interactions, Comparative Toxicogenomics Database
Organism: Mus musculus

Interactions in context:
- the compound inhibits the reaction [Dexamethasone results in decreased expression of BGLAP mRNA] (PMID 39986363)
- the compound inhibits the reaction [Dexamethasone results in decreased expression of BGLAP protein] (PMID 39986363)
- XAV939 inhibits the reaction [the compound inhibits the reaction [Dexamethasone results in decreased expression of BGLAP mRNA]] (PMID 39986363)
- XAV939 inhibits the reaction [the compound inhibits the reaction [Dexamethasone results in decreased expression of BGLAP protein]] (PMID 39986363)
- the compound inhibits the reaction [Dexamethasone results in decreased expression of CCND1 protein] (PMID 39986363)
- the compound inhibits the reaction [Dexamethasone results in decreased expression of CTNNB1 protein] (PMID 39986363)
- the compound inhibits the reaction [Dexamethasone results in decreased expression of PCNA protein] (PMID 39986363)
- the compound inhibits the reaction [Dexamethasone results in decreased expression of RUNX2 mRNA] (PMID 39986363)
- the compound inhibits the reaction [Dexamethasone results in decreased expression of RUNX2 protein] (PMID 39986363)
- XAV939 inhibits the reaction [the compound inhibits the reaction [Dexamethasone results in decreased expression of RUNX2 mRNA]] (PMID 39986363)
- XAV939 inhibits the reaction [the compound inhibits the reaction [Dexamethasone results in decreased expression of RUNX2 protein]] (PMID 39986363)
- the compound inhibits the reaction [Dexamethasone results in decreased expression of SP7 mRNA] (PMID 39986363)
- the compound inhibits the reaction [Dexamethasone results in decreased expression of SP7 protein] (PMID 39986363)
- XAV939 inhibits the reaction [the compound inhibits the reaction [Dexamethasone results in decreased expression of SP7 mRNA]] (PMID 39986363)
- XAV939 inhibits the reaction [the compound inhibits the reaction [Dexamethasone results in decreased expression of SP7 protein]] (PMID 39986363)
- the compound inhibits the reaction [Dexamethasone results in increased expression of TRP53 protein] (PMID 39986363)

Effects on cell and tissue processes:
- the compound inhibits the reaction [Dexamethasone results in decreased alkaline phosphatase activity], in Osteoblasts, Cell Line, Transformed (PMID 39986363)
- the compound inhibits the reaction [[Dexamethasone results in decreased osteoblast differentiation] which results in decreased alkaline phosphatase activity], in Osteoblasts, Cell Line, Transformed (PMID 39986363)
- the compound inhibits the reaction [Dexamethasone results in increased apoptotic process], in Osteoblasts, Cell Line, Transformed (PMID 39986363)
- the compound inhibits the reaction [Dexamethasone results in decreased bone mineralization], in Osteoblasts, Cell Line, Transformed (PMID 39986363)
- XAV939 inhibits the reaction [the compound inhibits the reaction [Dexamethasone results in decreased bone mineralization]], in Osteoblasts, Cell Line, Transformed (PMID 39986363)
- the compound inhibits the reaction [Dexamethasone results in decreased cell population proliferation], in Osteoblasts, Cell Line, Transformed (PMID 39986363)
- the compound inhibits the reaction [[Dexamethasone results in decreased DNA replication] which results in decreased cell population proliferation], in Osteoblasts, Cell Line, Transformed (PMID 39986363)
- the compound inhibits the reaction [Dexamethasone results in decreased cellular metabolic process], in Osteoblasts, Cell Line, Transformed (PMID 39986363)
- the compound results in increased cellular metabolic process, in Osteoblasts, Cell Line, Transformed (PMID 39986363)
- the compound inhibits the reaction [Dexamethasone results in decreased DNA replication], in Osteoblasts, Cell Line, Transformed (PMID 39986363)
- the compound inhibits the reaction [[Dexamethasone affects mitotic cell cycle process] which results in decreased G2/M transition of mitotic cell cycle], in Osteoblasts, Cell Line, Transformed (PMID 39986363)
- the compound inhibits the reaction [[Dexamethasone affects mitotic cell cycle process] which results in decreased mitotic S phase], in Osteoblasts, Cell Line, Transformed (PMID 39986363)
- the compound inhibits the reaction [[Dexamethasone affects mitotic cell cycle process] which results in increased mitotic G1 phase], in Osteoblasts, Cell Line, Transformed (PMID 39986363)
- the compound inhibits the reaction [Dexamethasone results in decreased osteoblast differentiation], in Osteoblasts, Cell Line, Transformed (PMID 39986363)

Compound: protosappanin B (MeSH C000603101)
